L-methionine biosynthesis via salvage pathway in Klebsiella oxytoca

Class: Amino-acid biosynthesis

Sub-pathway: L-methionine from S-methyl-5-thio-alpha-D-ribose 1-phosphate
Step 3 of 6: Enolase-phosphatase E1, gene mtnC, UniProt Q48389, EC 3.1.3.77
  5-methylsulfanyl-2,3-dioxopentyl phosphate + H2O = 1,2-dihydroxy-5-(methylsulfanyl)pent-1-en-3-one + phosphate [RHEA:21700]
  Cofactors: Mg(2+)
  Evidence for the pathway: by sequence model
Step 4 of 6: Enolase-phosphatase E1, gene mtnC, UniProt Q48389, EC 3.1.3.77
  5-methylsulfanyl-2,3-dioxopentyl phosphate + H2O = 1,2-dihydroxy-5-(methylsulfanyl)pent-1-en-3-one + phosphate [RHEA:21700]
  Cofactors: Mg(2+)
  Evidence for the pathway: by sequence model
Step 5 of 6: Acireductone dioxygenase, gene mtnD, UniProt Q9ZFE7, EC 1.13.11.54, 1.13.11.53
  1,2-dihydroxy-5-(methylsulfanyl)pent-1-en-3-one + O2 = 3-(methylsulfanyl)propanoate + CO + formate + 2 H(+) [RHEA:14161] PMID:8407993
  1,2-dihydroxy-5-(methylsulfanyl)pent-1-en-3-one + O2 = 4-methylsulfanyl-2-oxobutanoate + formate + 2 H(+) [RHEA:24504] PMID:8407993
  Cofactors: Fe(2+), Mg(2+), Ni(2+), Mn(2+), Co(2+)
